# The Acetate Uptake Transporter (AceTr) Family (TC 2.A.96)

Transporter Classification Database family. Class 2: Electrochemical Potential-driven Transporters; subclass 2.A: Porters (uniporters, symporters, antiporters).

YaaH is an E. coli protein of 188aas with 6 putative TMSs. It has homologues in other bacteria, archaea, several fungi and protozoa. S. cerevisiae has 3 paralogues (YCR010c, YDR384c and YNR002c). The homlogue, AcpA, of Aspergillus nidulans, has been shown to be an acetate uptake porter in germinating conidia under conditions when the substrate is not protonated (Robellet et al., 2008). Another homologue of A. nidulans, AlcS, is much more distantly related but is of unknown transport function (Flipphi et al., 2006). In Saccharomyces cerevisiae, the orothologue of AcpA is Ady2 (50% identical). Evidence indicates that several other homologues are acetate porters (see proteins). Members of this family have the SLC53 fold (Ferrada and Superti-Furga 2022). There are 10 AceTr homologues in Candida albicans, but only two of them have been shown to be acetate uptake porters. The acetate uptake transporter family motif 'NPAPLGL(M/S)' is essential for substrate uptake (Ribas et al. 2019). The roles of AceTr family porters in Candida Pathogenesis has been reviewed (Alves et al. 2020). Insights into the acetate uptake transporter (AceTr) family by unveiling amino acid residues critical for specificity and activity has appeared (Rendulić et al. 2021).

SatP (YaaH) of E. coli has been preliminarily identified as a succinate-acetate/proton symporter. Sun et al. 2018 reported the crystal structure of SatP at 2.8 Å resolution, which revealed a hexameric UreI-like channel structure. It has six TMSs surrounding the central channel pore in each protomer and three conserved hydrophobic residues, FLY, located in the middle of the TMS region for pore constriction. According to single-channel conductance recordings, performed with purified SatP reconstituted into lipid bilayers, three conserved polar residues in TMS1, facing the periplasmic side, are closely associated with acetate translocation activity (Sun et al. 2018). Wu et al. 2019 suggested that channel opening results from the repacking of key residues, such as Gln50 and Phe17, as well as the subsequent outward movement of all transmembrane helices. Their simulations suggested that acetate is always surrounded by several water molecules when passing through the channel. A high energy barrier of 15 kcal/mol was measured. This fact and the results observed for fungal homologues suggest that a carrier mechanism rather than a channel mechanism is operative.

Ato1, Ato2, Ato3, and Ato6 in Candida albicans exhibit distinct cellular localization and expression levels in the plasma membrane, depending on the presence or absence of monocarboxylates. Deletion of ATO1 impaired Ato2 and Ato3 protein expression and caused ER retention of a distinct form of Ato2, suggesting a central regulatory role for Ato1 in the Ato transport system. This family has three consecutive 6-helix transport domains and a unique C-terminal fusion with Sua5/YciO/YrdC, an enzyme involved in tRNA modification (Ghuaemi et al., 2025 - 2026, personal communication).